A compound

## Properties
- Formula: C30H24O12
- Exact mass: 576.1268
- Mol weight: 576.50

## Classification
- Phytochemical compounds > Flavonoids > Complex flavonoids > Proanthocyanidins

Name of this compound: Proanthocyanidin A2
KEGG compound C10237
Also called: Epicatechin-(2beta->7,4beta->8)-epicatechin

## Cross-references
- CAS: 41743-41-3
- PubChem: 12423
- ChEBI: 28472
- KNApSAcK: C00002934
- J-GLOBAL: J575.384H
